ent-copalyl diphosphate + H2O = 16alpha-hydroxy-ent-kaurene + diphosphate
Rhea reaction RHEA:81231

Left side:
- ent-copalyl diphosphate [5β,9α,10α-labda-8(20),13-dien-15-yl diphosphate(3−)]: CHEBI:58553; formula C20H33O7P2, charge -3; SMILES C=C1CC[C@@H]2C(C)(C)CCC[C@@]2(C)[C@@H]1CC/C(C)=C/COP(=O)([O-])OP(=O)([O-])[O-]
- H2O [water]: CHEBI:15377; formula H2O, charge 0; SMILES O
Right side:
- 16alpha-hydroxy-ent-kaurene [16α-hydroxy-ent-kaurene]: CHEBI:231830; formula C20H34O, charge 0; SMILES CC1(C)CCC[C@]2(C)[C@@H]1CC[C@@]13C[C@@H](CC[C@H]12)[C@](C)(O)C3
- diphosphate [diphosphate(3−)]: CHEBI:33019; formula HO7P2, charge -3; SMILES O=P([O-])([O-])OP(=O)([O-])O
Reaction SMILES (left to right): [H][C@]12CCC(=C)[C@@H](CC/C(C)=C/COP(=O)([O-])OP(=O)([O-])[O-])[C@]1(C)CCCC2(C)C.[H]O[H]>>[H][C@@]12CC[C@@H]3C[C@@]1(CC[C@]1([H])C(C)(C)CCC[C@@]21C)C[C@@]3(C)O.O=P([O-])([O-])OP(=O)([O-])O
Status: approved, chemically balanced.

Enzymes curated in Swiss-Prot (1 proteins, 1 organisms):
- Physcomitrium patens (Spreading-leaved earth moss) (Physcomitrella patens): CPS/KS, Ent-kaurene synthase CPS/KS, chloroplastic (A5A8G0; physiological direction left-to-right; experimental; PMID:17064690, PMID:26248039)

Literature: PMID:26248039, PMID:17064690
